TNFSF10: pathway-derived functional interactions
Reactome functional interaction network. Organism: Homo sapiens.

- TNFSF10 acts on [activation, same complex, shared input] CASP10.
- TNFSF10 acts on [activation] BIRC2, BIRC3, CASP3, CHUK, IKBKB, IKBKG, MAP3K1, OGT, RIPK3, SMPD1, STUB1.
- TNFSF10 acts on and is acted on by [activation, catalysis, same complex, same reaction, shared input] CASP8.
- TNFSF10 acts on and is inhibited (-) by [activation, inhibition, same complex, same reaction, shared input] CFLAR.
- TNFSF10 acts on and is inhibited (-) by [activation, inhibition, same complex, shared input] TNFRSF10D.
- TNFSF10 acts on and is inhibited (-) by [activation, inhibition] MAPK1, MAPK3.
- TNFSF10 is acted on by [expression control] NFKB1, REL.
- TNFSF10 is functionally linked, without direction, to [same complex, same reaction, shared input] FADD, RIPK1, TNFRSF10A, TNFRSF10B, TRADD, TRAF2.
- TNFSF10 is functionally linked, without direction, to [same complex, shared input] DAP3, DKFZP686A24188, TNFRSF10C.
- TNFSF10 is functionally linked, without direction, to [same reaction] FAS, FASLG.